L-selenocysteine biosynthesis I (bacteria) (MetaCyc pathway; reactions matched in BKMS-react)

- selenide, water dikinase (EC 2.7.9.3) [Homo sapiens SEPHS1, SEPHS2; Mus musculus Sephs1, Sephs2; Escherichia coli K-12 selD]: ATP + selenide + H2O = AMP + selenophosphate + phosphate
   note: natural substrates
   ids: KEGG R03595; MetaCyc 2.7.9.3-RXN; BRENDA BR48098
- serine-tRNA ligase (EC 6.1.1.11) [Homo sapiens SARS1, SARS2; Mus musculus Sars1, Sars2; Saccharomyces cerevisiae S288C SES1, DIA4; Escherichia coli K-12 serS; Arabidopsis thaliana At5g27470, OVA7; Bacillus subtilis subsp. subtilis str. 168 serS]: tRNAsec + L-serine + ATP = L-seryl-[tRNAsec] + diphosphate + AMP
   note: natural substrates, nucleotide
   ids: MetaCyc RXN0-2161
- L-seryl-tRNASec selenium transferase (EC 2.9.1.1) [Escherichia coli K-12 selA]: selenophosphate + L-seryl-[tRNAsec] = phosphate + L-selenocysteinyl-[tRNAsec]
   note: natural substrates, nucleotide
   ids: MetaCyc 2.9.1.1-RXN
Gene names in square brackets are Swiss-Prot proteins with that EC number.